Pathway figure: Mitochondrial nucleotide supply routes
Paper: High tide or low tide: the transport and metabolism of mitochondrial nucleotides. Thomas MacVicar, et al. Biochem J. 2025 Aug;482(16). PMC12493167, F2
Automatic matches of the figure's words to Homo sapiens gene names (unchecked): SLC25A4, SLC25A5, SLC25A6, SLC25A31, SLC25A23, SLC25A24, SLC25A25, SLC25A41, AK3, DGUOK, NME6, CMPK2, NME4, TK2, DTYMK, SLC25A33, SLC25A36

Caption: Mitochondria employ dedicated solute carriers to import deoxynucleosides and (deoxy)nucleotides across the inner mitochondrial membrane. Imported dNTPs and NTPs can be used directly for mtDNA and mtRNA synthesis, respectively. Imported (d)NMPs and (d)NDPs must first be phosphorylated by nucleotide kinases in the mitochondrial nucleotide salvage pathway. DGUOK and TK2 phosphorylate deoxynucleosides specifically. AK3/4, adenylate kinase 3/4; CMPK2, cytidine monophosphate kinase 2; DGUOK, deoxyguanosine kinase; (d)NDP, (deoxy)nucleoside diphosphate; (d)NMP, (deoxy)nucleoside monophosphate; (d)NTP (deoxy)nucleoside triphosphate; dNs, deoxynucleosides; DTYMK, deoxythymidylate kinase; ENT1/3, equilibrative nucleoside transporter 1/3; GMPK, putative guanylate kinase; mtDNA, mitochondrial DNA; mtRNA, mitochondrial RNA; NME4/6, nucleoside diphosphate kinase 4/6; TK2, thymidine kinase 2; *, SLC25A41 does not contain a functional Ca2+ binding regulatory domain [52]
